Organism: Homo sapiens

Complexes listed under this subunit:
1. [this subunit] x4 [PDB; PDB:5hyd]

Subunit: S100Z